pyrimidine deoxyribonucleosides salvage

Organisms with evidence: Saccharomyces cerevisiae, Escherichia coli str. K-12 substr. MG1655, Arabidopsis thaliana, Homo sapiens, Bacillus subtilis subsp. subtilis str. 168, Bacillus anthracis, Drosophila melanogaster, Lathyrus oleraceus, Mycobacterium tuberculosis H37Rv, Glycine max, Methanocaldococcus jannaschii
Source: MetaCyc

Steps:
1. H+ + H2O + 2'-deoxycytidine => 2'-deoxyuridine + ammonium (EC 3.5.4.5; CYTIDEAM-RXN)
   enzyme: 2'-deoxycytidine deaminase [Saccharomyces cerevisiae], encoded by CDD1 (YLR245C)
   enzyme: deoxycytidine deaminase [Escherichia coli], encoded by cdd (b2143); cofactors: Zn2+; inhibited by 5-(chloromercuri)cytidine; located in cytosol
   enzyme: deoxycytidine deaminase [Arabidopsis thaliana], encoded by CDA1 (At2g19570); cofactors: Zn2+; inhibited by uridine (competitive), ammonium (competitive), o-phenanthroline
   enzyme: 2'-deoxycytidine deaminase [Homo sapiens], encoded by CDA (P32320)
   enzyme: 2'-deoxycytidine deaminase [Bacillus subtilis], encoded by cdd (BSU25300); cofactors: Zn2+
2. 2'-deoxyuridine + ATP => H+ + dUMP + ADP (EC 2.7.1.145, 2.7.1.21; DURIDKI-RXN)
   enzyme: 2'-deoxyuridine kinase [Arabidopsis thaliana], encoded by TK1b (At5g23070), DNK (Q501D4)
   enzyme: 2'-deoxyuridinee kinase [Arabidopsis thaliana], encoded by TK1a (At3g07800)
   enzyme: 2'-deoxyuridine kinase [Bacillus anthracis], encoded by tdk (BA_5573)
   enzyme: 2'-deoxyuridine kinase [Drosophila melanogaster], encoded by dnk (CG5452)
   enzyme: deoxyuridine kinase [Escherichia coli], encoded by tdk (b1238); located in cytosol
   enzyme: 2''-deoxyuridine kinase [Homo sapiens], encoded by TK1 (P04183); located in cytoplasm
   enzyme: 2'-deoxyuridine kinase [Homo sapiens], encoded by TK2 (O00142); located in mitochondrion
3. a 5,10-methylenetetrahydrofolate + dUMP => dTMP + a 7,8-dihydrofolate (EC 2.1.1.45; THYMIDYLATESYN-RXN)
   enzyme: thymidylate synthase [Escherichia coli], encoded by thyA (b2827); cofactors: Mg2+; activated by 2-mercaptoethanol; inhibited by a 5,10-methylenetetrahydrofolate (competitive); located in cytosol
   enzyme: 5,10-methylenetetrahydrofolate:dUMP C-methyltransferase [Pisum sativum], encoded by dhfrts1 (Q8L6F0)
   enzyme: dTMP synthase [Mycobacterium tuberculosis], encoded by thyA (Rv2764c); inhibited by 1843U89, F-dUMP
   enzyme: thymidylate synthase [Glycine max], encoded by DHFR-TS (P51820)
   enzyme: thymidylate synthase [Methanocaldococcus jannaschii], encoded by MJ0757
   enzyme: thymidylate synthase [Homo sapiens], encoded by TYMS (OK/SW-cl.29)
4. thymidine + ATP => H+ + dTMP + ADP (EC 2.7.1.145, 2.7.1.21; THYKI-RXN)
   enzyme: thymidine kinase [Escherichia coli], encoded by tdk (b1238); cofactors: Mg2+; activated by 5-bromo-dCTP (allosteric), hydroxymethyl-dCTP (allosteric), hydroxymethyl-dCDP (allosteric), dCDP (allosteric), dADP (allosteric), GDP (allosteric), dATP (allosteric), dCTP (allosteric), dGDP (allosteric), 5-iodo-dCTP (allosteric), dGTP (allosteric), ATP (allosteric), GTP (allosteric); inhibited by dTTP (competitive); located in cytosol
   enzyme: thymidine kinase [Homo sapiens], encoded by TK2 (O00142); located in mitochondrion
   enzyme: thymidine kinase [Homo sapiens], encoded by TK1 (P04183); located in cytoplasm
   enzyme: thymidine kinase [Drosophila melanogaster], encoded by dnk (CG5452)
   enzyme: thymidine kinase [Arabidopsis thaliana], encoded by TK1b (At5g23070), TK1a (At3g07800)
   enzyme: thymidine kinase [Bacillus anthracis], encoded by tdk (BA_5573)
5. 2'-deoxycytidine + a nucleoside triphosphate => dCMP + a nucleoside diphosphate + H+ (EC 2.7.1.74; DEOXYCYTIDINE-KINASE-RXN)
   enzyme: 2'-deoxycytidine kinase [Arabidopsis thaliana], encoded by DNK (Q501D4)
   enzyme: 2'-deoxycytidine kinase [Bacillus subtilis], encoded by dck (BSU00140); cofactors: Mg2+
   enzyme: 2'-deoxycytidine kinase [Homo sapiens], encoded by DCK (P27707); located in nucleus
   follows step 1

Genes (18): CDD1, cdd, CDA1, CDA, TK1b, TK1a, tdk, dnk, DNK, TK1, TK2, thyA, dhfrts1, DHFR-TS, MJ0757, TYMS, dck, DCK

Identifier: PWY-7199
Pathway class: Pyrimidine Nucleotide Salvage
Part of: superpathway of pyrimidine deoxyribonucleoside salvage
Linked pathways: dTMP -> pyrimidine deoxyribonucleotide phosphorylation; dCMP -> pyrimidine deoxyribonucleotide phosphorylation
Expected taxonomic range: Amoebozoa; Metazoa; Viridiplantae; Bacteria; Archaea
